MNXR104480: sulfopyruvate carboxy-lyase

Reaction: CO2 (MNXM13) + sulfoacetaldehyde (MNXM434) = H(+) (MNXM1) + 3-sulfopyruvate (MNXM594)
Mass and charge balanced.
Compounds:
- CO2 (MNXM13; chebi:16526), CO2, charge 0, SMILES O=C=O
- sulfoacetaldehyde (MNXM434; chebi:58246), C2H3O4S, charge -1, SMILES O=CCS(=O)(=O)[O-]
- H(+) (MNXM1; mnx:PROTON), H, charge 1, SMILES [H+]
- 3-sulfopyruvate (MNXM594; chebi:57940), C3H2O6S, charge -2, SMILES O=C([O-])C(=O)CS(=O)(=O)[O-]
EC numbers: 4.1.1.79 (sulfopyruvate decarboxylase)

The same reaction in each source database:
- BiGG SPDC: CO2 CO2 + 2-sulfoacetaldehyde = H+ + 3-Sulfopyruvate
- KEGG R05774 (sulfopyruvate carboxy-lyase): 3-Sulfopyruvate <=> Sulfoacetaldehyde + CO2
- MetaCyc R231-RXN: H+ + 3-sulfopyruvate => sulfoacetaldehyde + CO2
- Rhea 20948: 3-sulfopyruvate + H(+) = sulfoacetaldehyde + CO2
- SABIO-RK 5366: 3-Sulfopyruvate = CO2 + Sulfoacetaldehyde
- ModelSEED rxn04026 (sulfopyruvate carboxy-lyase; 3-sulfopyruvate carboxy-lyase (2-sulfoacetaldehyde-forming); R05774; sulfopyruvate decarboxylase): H+ + 3-Sulfopyruvate = CO2 + Sulfoacetaldehyde
- ModelSEED rxn33438 (sulfopyruvate carboxy-lyase; 3-sulfopyruvate carboxy-lyase (2-sulfoacetaldehyde-forming); rxn895_m; sulfopyruvate decarboxylase): H+ + 3-Sulfopyruvate = CO2 + Sulfoacetaldehyde
- ModelSEED rxn33442 (sulfopyruvate carboxy-lyase; 3-sulfopyruvate carboxy-lyase (2-sulfoacetaldehyde-forming); rxn895_p; sulfopyruvate decarboxylase): H+ + 3-Sulfopyruvate = CO2 + Sulfoacetaldehyde
- ModelSEED rxn33453 (sulfopyruvate carboxy-lyase; 3-sulfopyruvate carboxy-lyase (2-sulfoacetaldehyde-forming); rxn895_x; sulfopyruvate decarboxylase): H+ + 3-Sulfopyruvate = CO2 + Sulfoacetaldehyde
- VMH SPYRD: 3-Sulfopyruvate => Carbon dioxide + Sulfoacetaldehyde
